ModelSEED biochemistry: compounds

N-tetradecanoyl-1,2-di-(9Z-octadecenoyl)-sn-glycero-3-phosphoethanolamine (cpd41397): formula C55H103NO9P, charge -1; SMILES CCCCCCCC/C=C\CCCCCCCC(=O)OC[C@H](COP(=O)([O-])OCCNC(=O)CCCCCCCCCCCCC)OC(=O)CCCCCCC/C=C\CCCCCCCC; InChIKey ODIMKKAAMGFUTD-FVKUMAIZSA-M; synonyms (2R)-2,3-bis{[(9Z)-octadec-9-enoyl]oxy}propyl 2-(tetradecanoylamino)ethyl phosphate; N-tetradecanoyl-1,2-di-(9Z-octadecenoyl)-sn-glycero-3-phosphoethanolamine(1-); ChEBI 85293; reaction: H2O + N-tetradecanoyl-1,2-di-(9Z-octadecenoyl)-sn-glycero-3-phosphoethanolamine <=> H+ + 1,2-(9Z-octadecenoyl)-sn-glycero-3-phosphate + N-tetradecanoylethanolamine (rxn52110)
N-dodecanoyl-1,2-di-(9Z-octadecenoyl)-sn-glycero-3-phosphoethanolamine (cpd41398): formula C53H99NO9P, charge -1; SMILES CCCCCCCC/C=C\CCCCCCCC(=O)OC[C@H](COP(=O)([O-])OCCNC(=O)CCCCCCCCCCC)OC(=O)CCCCCCC/C=C\CCCCCCCC; InChIKey GPXQYXMZUPIJMH-XWGUCVLRSA-M; synonyms (2R)-2,3-bis{[(9Z)-octadec-9-enoyl]oxy}propyl 2-(dodecanoylamino)ethyl phosphate; N-dodecanoyl-1,2-di-(9Z-octadecenoyl)-sn-glycero-3-phosphoethanolamine(1-); ChEBI 85294; reaction: H2O + N-dodecanoyl-1,2-di-(9Z-octadecenoyl)-sn-glycero-3-phosphoethanolamine <=> H+ + 1,2-(9Z-octadecenoyl)-sn-glycero-3-phosphate + N-dodecanoylethanolamine (rxn52111)
N-decanoyl-1-hexadecanoyl-2-(9Z,12Z-octadecadienoyl)-sn-glycero-3-phosphoethanolamine (cpd41399): formula C49H91NO9P, charge -1; SMILES CCCCC/C=C\C/C=C\CCCCCCCC(=O)O[C@H](COC(=O)CCCCCCCCCCCCCCC)COP(=O)([O-])OCCNC(=O)CCCCCCCCC; InChIKey CRESRYICDIWDAA-WAKCMLBPSA-M; synonyms 2-(decanoylamino)ethyl (2R)-3-(hexadecanoyloxy)-2-{[(9Z,12Z)-octadeca-9,12-dienoyl]oxy}propyl phosphate; N-decanoyl-1-hexadecanoyl-2-(9Z,12Z-octadecadienoyl)-sn-glycero-3-phosphoethanolamine(1-); ChEBI 85295; reaction: H2O + N-decanoyl-1-hexadecanoyl-2-(9Z,12Z-octadecadienoyl)-sn-glycero-3-phosphoethanolamine <=> H+ + 1-16:0-2-18:2-phosphatidate + N-decanoyl ethanolamine (rxn52120)
N-octanoyl-1-hexadecanoyl-2-(9Z,12Z-octadecadienoyl)-sn-glycero-3-phosphoethanolamine (cpd41400): formula C47H87NO9P, charge -1; SMILES CCCCC/C=C\C/C=C\CCCCCCCC(=O)O[C@H](COC(=O)CCCCCCCCCCCCCCC)COP(=O)([O-])OCCNC(=O)CCCCCCC; InChIKey CWPRYKPQPOWVHW-CKEWFYKPSA-M; synonyms (2R)-3-(hexadecanoyloxy)-2-{[(9Z,12Z)-octadeca-9,12-dienoyl]oxy}propyl 2-(octanoylamino)ethyl phosphate; N-octanoyl-1-hexadecanoyl-2-(9Z,12Z-octadecadienoyl)-sn-glycero-3-phosphoethanolamine(1-); ChEBI 85296; reaction: H2O + N-octanoyl-1-hexadecanoyl-2-(9Z,12Z-octadecadienoyl)-sn-glycero-3-phosphoethanolamine <=> H+ + 1-16:0-2-18:2-phosphatidate + N-octanoyl ethanolamine (rxn52121)
N-hexanoyl-1-hexadecanoyl-2-(9Z,12Z-octadecadienoyl)-sn-glycero-3-phosphoethanolamine (cpd41401): formula C45H83NO9P, charge -1; SMILES CCCCC/C=C\C/C=C\CCCCCCCC(=O)O[C@H](COC(=O)CCCCCCCCCCCCCCC)COP(=O)([O-])OCCNC(=O)CCCCC; InChIKey YJVXUQCRPJIOON-UXSLIEDSSA-M; synonyms N-hexanoyl-1-hexadecanoyl-2-(9Z,12Z-octadecadienoyl)-sn-glycero-3-phosphoethanolamine(1-); ChEBI 85297; reaction: H2O + N-hexanoyl-1-hexadecanoyl-2-(9Z,12Z-octadecadienoyl)-sn-glycero-3-phosphoethanolamine <=> H+ + 1-16:0-2-18:2-phosphatidate + N-hexanoyl ethanolamine (rxn52122)
N-butanoyl-1-hexadecanoyl-2-(9Z,12Z-octadecadienoyl)-sn-glycero-3-phosphoethanolamine (cpd41402): formula C43H79NO9P, charge -1; SMILES CCCCC/C=C\C/C=C\CCCCCCCC(=O)O[C@H](COC(=O)CCCCCCCCCCCCCCC)COP(=O)([O-])OCCNC(=O)CCC; InChIKey QJTZZBJSNNHONP-LYJZGNKWSA-M; synonyms 2-butanamidoethyl (2R)-3-(hexadecanoyloxy)-2-{[(9Z,12Z)-octadeca-9,12-dienoyl]oxy}propyl phosphate; N-butanoyl-1-hexadecanoyl-2-(9Z,12Z-octadecadienoyl)-sn-glycero-3-phosphoethanolamine(1-); ChEBI 85298; reaction: H2O + N-butanoyl-1-hexadecanoyl-2-(9Z,12Z-octadecadienoyl)-sn-glycero-3-phosphoethanolamine <=> H+ + 1-16:0-2-18:2-phosphatidate + N-butanoyl ethanolamine (rxn52123)
N-decanoyl ethanolamine (cpd41403): formula C12H25NO2, charge 0; SMILES CCCCCCCCCC(=O)NCCO; InChIKey LMVSBYPDMNAXPF-UHFFFAOYSA-N; synonyms 2-(N-decanoyl)aminoethanol; N-(2-hydroxyethyl)decanamide; N-decanoylethanolamine; capryl ethanolamide; ChEBI 85301; reaction: H2O + N-decanoyl-1-hexadecanoyl-2-(9Z,12Z-octadecadienoyl)-sn-glycero-3-phosphoethanolamine <=> H+ + 1-16:0-2-18:2-phosphatidate + N-decanoyl ethanolamine (rxn52120)
N-octanoyl ethanolamine (cpd41404): formula C10H21NO2, charge 0; SMILES CCCCCCCC(=O)NCCO; InChIKey GSILMNFJLONLCJ-UHFFFAOYSA-N; synonyms MEA amide of octanoic acid; N-(2-hydroxyethyl)octanamide; N-(2-hydroxylethyl)caprylic acid amide; N-octanoyl-2-aminoethanol; N-octanoylethanolamine; capryloyl MEA amide; capryloyl ethanolamide; ChEBI 85302; reaction: H2O + N-octanoyl-1-hexadecanoyl-2-(9Z,12Z-octadecadienoyl)-sn-glycero-3-phosphoethanolamine <=> H+ + 1-16:0-2-18:2-phosphatidate + N-octanoyl ethanolamine (rxn52121)
N-hexanoyl ethanolamine (cpd41405): formula C8H17NO2, charge 0; SMILES CCCCCC(=O)NCCO; InChIKey HVVJCLNYMSTOMR-UHFFFAOYSA-N; synonyms N-(2-hydroxyethyl)hexanamide; N-caproyl ethanolamine; N-hexanoylethanolamine; ChEBI 85303; reaction: H2O + N-hexanoyl-1-hexadecanoyl-2-(9Z,12Z-octadecadienoyl)-sn-glycero-3-phosphoethanolamine <=> H+ + 1-16:0-2-18:2-phosphatidate + N-hexanoyl ethanolamine (rxn52122)
N-butanoyl ethanolamine (cpd41406): formula C6H13NO2, charge 0; SMILES CCCC(=O)NCCO; InChIKey ZWHVMTQUUANYQJ-UHFFFAOYSA-N; synonyms 2-(butyryl)aminoethanol; 2-(butyrylamino)ethanol; N-(2-hydroxyethyl)butanamide; N-(2-hydroxyethyl)butyramide; N-(beta-hydroxyethyl)butyramide; N-butanoylethanolamine; N-butyrylethanolamine; butanoyl ethanolamide; ChEBI 85304; reaction: H2O + N-butanoyl-1-hexadecanoyl-2-(9Z,12Z-octadecadienoyl)-sn-glycero-3-phosphoethanolamine <=> H+ + 1-16:0-2-18:2-phosphatidate + N-butanoyl ethanolamine (rxn52123)
S-3-[(2R)-phycourobilin]-L-cysteine residue (cpd41407): formula C36H42N5O7R2S, charge -1; SMILES *[NH2+][C@@H](CS[C@H](C)C1=C(C)C(=O)N[C@H]1CC1=N/C(=C\c2[nH]c(CC3NC(=O)C(C=C)=C3C)c(C)c2CCC(=O)[O-])C(CCC(=O)[O-])=C1C)C(*)=O; ChEBI 85305
D-glucaro-1,4-lactone (cpd41411): formula C6H7O7, charge -1; SMILES O=C([O-])[C@@H](O)[C@H]1OC(=O)[C@H](O)[C@H]1O; InChIKey XECPAIJNBXCOBO-MMPJQOAZSA-M; synonyms (2S)-[(2S,3R,4R)-3,4-dihydroxy-5-oxotetrahydrofuran-2-yl](hydroxy)acetate; ChEBI 85336; reaction: D-glucaro-1,4-lactone => H+ + 5-Dehydro-4-deoxy-D-glucarate (rxn52119)
1,2-dioctanoyl-sn-glycero-3-phospho-(1D-myo-inositol-3,5-bisphosphate) (cpd41412): formula C25H44O19P3, charge -5; SMILES CCCCCCCC(=O)OC[C@H](COP(=O)([O-])O[C@@H]1[C@H](O)[C@H](OP(=O)([O-])[O-])[C@@H](O)[C@H](OP(=O)([O-])[O-])[C@H]1O)OC(=O)CCCCCCC; InChIKey QXHVLVSULWMTCV-DICZBTHZSA-I; synonyms (2R)-2,3-bis(octanoyloxy)propyl (1S,2R,3R,5S,6R)-2,4,6-trihydroxy-3,5-bis(phosphonatooxy)cyclohexyl phosphate; (PI(3,5)P2 diC8); Phosphatidylinositol 3,5-bisphosphate diC8; ChEBI 85342; reaction: H2O + 1,2-dioctanoyl-sn-glycero-3-phospho-(1D-myo-inositol-3,5-bisphosphate) => Phosphate + 1,2-dioctanoyl-sn-glycero-3-phospho-(1D-myo-inositol-5-phosphate) (rxn52126)
1-octadecanoyl-2-(5Z,8Z,11Z,14Z-eicosatetraenoyl)-sn-glycero-3-cytidine-5'-diphosphate (cpd41413): formula C50H83N3O15P2, charge -2; SMILES CCCCC/C=C\C/C=C\C/C=C\C/C=C\CCCC(=O)O[C@H](COC(=O)CCCCCCCCCCCCCCCCC)COP(=O)([O-])OP(=O)([O-])OC[C@H]1O[C@@H](n2ccc(N)nc2=O)[C@H](O)[C@@H]1O; InChIKey MXWMCLVKMTUATQ-UMHKXKCNSA-L; synonyms 1-octadecanoyl-2-(5Z,8Z,11Z,14Z-icosatetraenoyl)-sn-glycero-3-cytidine-5'-diphosphate(2-); 5'-O-[({[(2R)-2-{[(5Z,8Z,11Z,14Z)-icosa-5,8,11,14-tetraenoyl]oxy}-3-(octadecanoyloxy)propoxy]phosphinato}oxy)phosphinato]cytidine; CDP-1-octadecanoyl-2-(5Z,8Z,11Z,14Z-eicosatetraenoyl)-sn-glycerol(2-); CDP-1-octadecanoyl-2-(5Z,8Z,11Z,14Z-icosatetraenoyl)-sn-glycerol(2-); ChEBI 85349; reaction: CTP + H+ + 1-octadecanoyl-2-(5Z,8Z,11Z,14Z-eicosatetraenoyl)-sn-glycero-3-phosphate <=> PPi + 1-octadecanoyl-2-(5Z,8Z,11Z,14Z-eicosatetraenoyl)-sn-glycero-3-cytidine-5'-diphosphate (rxn52130)
1-hexadecanoyl-2-(5Z,8Z,11Z,14Z-eicosatetraenoyl)-sn-glycero-3-cytidine-5'-diphosphate (cpd41414): formula C48H79N3O15P2, charge -2; SMILES CCCCC/C=C\C/C=C\C/C=C\C/C=C\CCCC(=O)O[C@H](COC(=O)CCCCCCCCCCCCCCC)COP(=O)([O-])OP(=O)([O-])OC[C@H]1O[C@@H](n2ccc(N)nc2=O)[C@H](O)[C@@H]1O; InChIKey GMBXECXXNMMIAN-BVUIXUOUSA-L; synonyms 1-hexadecanoyl-2-(5Z,8Z,11Z,14Z-icosatetraenoyl)-sn-glycero-3-cytidine-5'-diphosphate(2-); 5'-O-[({[(2R)-3-(hexadecanoyloxy)-2-{[(5Z,8Z,11Z,14Z)-icosa-5,8,11,14-tetraenoyl]oxy}propoxy]phosphinato}oxy)phosphinato]cytidine; CDP-1-hexadecanoyl-2-(5Z,8Z,11Z,14Z-eicosatetraenoyl)-sn-glycerol(2-); CDP-1-hexadecanoyl-2-(5Z,8Z,11Z,14Z-icosatetraenoyl)-sn-glycerol(2-); CDP-DG(18:0/20:4(5Z,8Z,11Z,14Z)); ChEBI 85350; reaction: CTP + H+ + 1-hexadecanoyl-2-(5Z,8Z,11Z,14Z-eicosatetraenoyl)-sn-glycero-3-phosphate <=> PPi + 1-hexadecanoyl-2-(5Z,8Z,11Z,14Z-eicosatetraenoyl)-sn-glycero-3-cytidine-5'-diphosphate (rxn52131)
1,2-di-(5Z,8Z,11Z,14Z-eicosatetraenoyl)-sn-glycero-3-cytidine-5'-diphosphate (cpd41415): formula C52H79N3O15P2, charge -2; SMILES CCCCC/C=C\C/C=C\C/C=C\C/C=C\CCCC(=O)OC[C@H](COP(=O)([O-])OP(=O)([O-])OC[C@H]1O[C@@H](n2ccc(N)nc2=O)[C@H](O)[C@@H]1O)OC(=O)CCC/C=C\C/C=C\C/C=C\C/C=C\CCCCC; InChIKey LTDVFLAQFCZSPM-VWUSBWSOSA-L; synonyms 5'-O-[({[(2R)-2,3-bis{[(5Z,8Z,11Z,14Z)-icosa-5,8,11,14-tetraenoyl]oxy}propoxy]phosphinato}oxy)phosphinato]cytidine; ChEBI 85351; reaction: CTP + H+ + 1,2-di-(5Z,8Z,11Z,14Z)-eicosatetraenoyl-sn-glycero-3-phosphate <=> PPi + 1,2-di-(5Z,8Z,11Z,14Z-eicosatetraenoyl)-sn-glycero-3-cytidine-5'-diphosphate (rxn52132)
1-octadecanoyl-2-(9Z,12Z-octadecadienoyl)-sn-glycero-3-cytidine-5'-diphosphate (cpd41416): formula C48H83N3O15P2, charge -2; SMILES CCCCC/C=C\C/C=C\CCCCCCCC(=O)O[C@H](COC(=O)CCCCCCCCCCCCCCCCC)COP(=O)([O-])OP(=O)([O-])OC[C@H]1O[C@@H](n2ccc(N)nc2=O)[C@H](O)[C@@H]1O; InChIKey SNJNNEXFHIDAJU-MIHVACCRSA-L; synonyms 5'-O-[({[(2R)-2-{[(9Z,12Z)-octadeca-9,12-dienoyl]oxy}-3-(octadecanoyloxy)propoxy]phosphinato}oxy)phosphinato]cytidine; ChEBI 85352; reaction: CTP + H+ + 1-18:0-2-18:2-phosphatidate <=> PPi + 1-octadecanoyl-2-(9Z,12Z-octadecadienoyl)-sn-glycero-3-cytidine-5'-diphosphate (rxn52133)
1-octadecanoyl-2-(9Z-octadecenoyl)-sn-glycero-3-cytidine-5'-diphosphate (cpd41417): formula C48H85N3O15P2, charge -2; SMILES CCCCCCCC/C=C\CCCCCCCC(=O)O[C@H](COC(=O)CCCCCCCCCCCCCCCCC)COP(=O)([O-])OP(=O)([O-])OC[C@H]1O[C@@H](n2ccc(N)nc2=O)[C@H](O)[C@@H]1O; InChIKey BZFPCBWCAKHOFP-ABELOIHJSA-L; synonyms 5'-O-[({[(2R)-3-(octadecanoyloxy)-2-{[(9Z)-octadec-9-enoyl]oxy}propoxy]phosphinato}oxy)phosphinato]cytidine; ChEBI 85353; reaction: CTP + H+ + 1-stearoyl-2-oleoyl-sn-glycerol 3-phosphate <=> PPi + 1-octadecanoyl-2-(9Z-octadecenoyl)-sn-glycero-3-cytidine-5'-diphosphate (rxn52134)
1-octadecanoyl-2-(4Z,7Z,10Z,13Z,16Z,19Z-docosahexaenoyl)-sn-glycero-3-cytidine-5'-diphosphate (cpd41418): formula C52H83N3O15P2, charge -2; SMILES CC/C=C\C/C=C\C/C=C\C/C=C\C/C=C\C/C=C\CCC(=O)O[C@H](COC(=O)CCCCCCCCCCCCCCCCC)COP(=O)([O-])OP(=O)([O-])OC[C@H]1O[C@@H](n2ccc(N)nc2=O)[C@H](O)[C@@H]1O; InChIKey RNRRBCONAMXMKQ-KQXXVMTCSA-L; synonyms 5'-O-[({[(2R)-2-{[(4Z,7Z,10Z,13Z,16Z,19Z)-docosa-4,7,10,13,16,19-hexaenoyl]oxy}-3-(octadecanoyloxy)propoxy]phosphinato}oxy)phosphinato]cytidine; CDP-1-stearoyl-2-docosahexaenoyl-sn-glycerol(2-); ChEBI 85354; reaction: CTP + H+ + 1-octadecanoyl-2-(4Z,7Z,10Z,13Z,16Z,19Z-docosahexaenoyl)-sn-glycero-3-phosphate <=> PPi + 1-octadecanoyl-2-(4Z,7Z,10Z,13Z,16Z,19Z-docosahexaenoyl)-sn-glycero-3-cytidine-5'-diphosphate (rxn52135)
1,2-di-(9Z,12Z-octadecadienoyl)-sn-glycero-3-cytidine-5'-diphosphate (cpd41419): formula C48H79N3O15P2, charge -2; SMILES CCCCC/C=C\C/C=C\CCCCCCCC(=O)OC[C@H](COP(=O)([O-])OP(=O)([O-])OC[C@H]1O[C@@H](n2ccc(N)nc2=O)[C@H](O)[C@@H]1O)OC(=O)CCCCCCC/C=C\C/C=C\CCCCC; InChIKey ZANLCKMSXQYNAA-YKWHDRSBSA-L; ChEBI 85355; reaction: CTP + H+ + 1,2-(9Z, 12Z-octadecadienoyl)-sn-glycero-3-phosphate <=> PPi + 1,2-di-(9Z,12Z-octadecadienoyl)-sn-glycero-3-cytidine-5'-diphosphate (rxn52136)